dendrochrysanene
Mus musculus, Comparative Toxicogenomics Database, MeSH C512279

Dendrochrysanene results in decreased expression of mRNA:
- Cxcl15, Il10, Nos2, Tnf (PMID 16431116)
